Organism: Homo sapiens

Receptors in cell-cell communication lists:
ACVR1B (Activin receptor type-1B): listed by Cellinker (via LIANA), LIANA consensus

Ligand: IGSF1
Protein name: Immunoglobulin superfamily member 1